# bta-miR-877

Organism: Bos taurus
Source: miRTarBase
Content: experimentally tested microRNA to target interactions; genes are those of the organism named

Repressed targets with strong evidence (1):
- PEG10 (paternally expressed 10): Luciferase reporter assay, qRT-PCR; PMID 33963462
